Kinase: MARK2 (microtubule affinity regulating kinase 2)
Organism: Homo sapiens
Source: PhosphoSitePlus kinase-substrate dataset
Notation: residue and position, then seven residues on each side, with modifiable residues in lower case

Substrates (20):
- PINK1 (PTEN induced kinase 1): T313 EGLGHGRtLFLVMkN in Pkinase (in vivo and in vitro)
- KIF13B (kinesin family member 13B): S1410 SNKGRWEsQQDVsQT (in vivo and in vitro); S1381 KLSRRsIssPNVNRL (in vivo and in vitro)
- PTK2 (protein tyrosine kinase 2): Y397 sVsEtDDyAEIIDEE (in vivo)
- PARD3 (par-3 family cell polarity regulator): S873 VDDQKAGsPsRDVGP (in vivo); S144 PLHVRRssDPALIGL (in vivo)
- EIF2S1 (eukaryotic translation initiation factor 2 subunit alpha): S52 MILLsELsRRRIRsI in S1 (in vivo and in vitro)
- MAPT (microtubule associated protein tau): S262 NVKskIGstENLkHQ in Tubulin-binding (in vivo and in vitro, rat kinase); S324 kVTskCGsLGNIHHk in Tubulin-binding (in vitro, rat kinase); S293 NVQskCGsKDNIkHV in Tubulin-binding (in vitro, rat kinase); S356 rVQskIGsLDNItHV in Tubulin-binding (in vitro, rat kinase); S262 NVKskIGstENLkHQ in Tubulin-binding (in vivo and in vitro); S324 kVTskCGsLGNIHHk in Tubulin-binding (in vivo); S356 rVQskIGsLDNItHV in Tubulin-binding (in vivo)
- HDAC4 (histone deacetylase 4): S467 RPLGRtQsAPLPQNA (in vitro); S246 FPLRkTAsEPNLKLR (in vivo and in vitro)
- STK3 (serine/threonine kinase 3): S15 KSKLKkLsEDsLTkQ (in vivo and in vitro)
- FEZ1 (fasciculation and elongation protein zeta 1): S58 SEIISFKsMEDLVNE in FEZ (in vivo and in vitro)
- MYL9 (myosin light chain 9): S20 KRPQRAtsNVFAMFD (in vivo and in vitro)
- RAB11FIP1 (RAB11 family interacting protein 1): S234 QKTPLSQsMSVLPTS (in vivo and in vitro)
- RNF41 (ring finger protein 41): S254 IENAHERsWPQGLAT in USP8_interact (in vitro)
- RAB11FIP2 (RAB11 family interacting protein 2): S227 QRLsSAHsMsDLSGS (in vivo and in vitro)
- BAIAP2 (BAR/IMD domain containing adaptor protein 2): S366 ktLPRsssMAAGLER (in vitro)
- ARHGEF2 (Rho/Rac guanine nucleotide exchange factor 2): S186 NMRNRtLsVEsLIDE (in vivo and in vitro); S885 PVDPRRRsLPAGDAL (in vivo and in vitro); S143 GsRRGRssLsLAksV (in vivo and in vitro); S959 SRLSPPHsPRDFTRM (in vitro); S172 LGLRRILsQstDsLN (in vivo and in vitro)
- HDAC5 (histone deacetylase 5): S259 FPLRkTAsEPNLKVR (in vivo)
- UTRN (utrophin): S1258 TLEERMKsTEVLPEk (in vivo and in vitro)
- HDAC7 (histone deacetylase 7): S155 FPLRKtVsEPNLkLR (in vivo)
- DLG4 (discs large MAGUK scaffold protein 4): S561 EFPDKFGsCVPHTTR in Guanylate_kin (in vivo and in vitro)
- MARK2 (microtubule affinity regulating kinase 2): S400 HkVQRsVsANPKQRR (in vitro)
